MNXR202878: reaction in the MetaNetX namespace

Reaction: adenylyl-molybdopterin (MNXM1369016) + H(+) (MNXM1) + molybdate (MNXM726092) = adenylyl MoO3-molybdopterin cofactor (MNXM1564866) + H2O (WATER)
Mass and charge balanced.

The same reaction in each source database:
- Rhea 78687: adenylyl-molybdopterin + molybdate + H(+) = adenylyl MoO3-molybdopterin cofactor + H2O
